A lipid-related gene of Danio rerio (LIPID MAPS Proteome Database).

Function: Nuclear hormone receptor. Transcription factor that mediates the action of vitamin D3 by controlling the expression of hormone sensitive genes. Regulates transcription of hormone sensitive genes via its association with the WINAC complex, a chromatin-remodeling complex. Plays a central role in calcium homeostasis (By similarity). {ECO:0000250}.
Similarity: Belongs to the nuclear hormone receptor family. {ECO:0000305}.
Similarity: Contains 1 nuclear receptor DNA-binding domain. {ECO:0000255 PROSITE-ProRule:PRU00407}.
Subcellular Location: Nucleus {ECO:0000255 PROSITE- ProRule:PRU00407}.
Subunit: Interacts with ncoa1 and possibly other coactivators, leading to a strong increase of transcription of target genes. {ECO:0000250}.
Tissue Specificity: Detected in embryo 24 to 48 hours after fertilization, and in intestinal bulb. {ECO:0000269 PubMed:17997606}.
Reactome pathways: Nuclear Receptor transcription pathway
GO function: calcitriol receptor activity (IEA); sequence-specific DNA binding (IEA); steroid hormone receptor activity (IEA); zinc ion binding (IEA)
GO component: nucleus (IEA)
Domains: Nuclear hormone receptor, ligand-binding; Nuclear hormone receptor, ligand-binding, core; Steroid hormone receptor; Vitamin D receptor; Zinc finger, NHR/GATA-type; Zinc finger, nuclear hormone receptor-type

The entry described above is vdrb, vitamin D (1,25- dihydroxyvitamin D3) receptor b (Danio rerio).